Study on the Mechanism of Sancao Tiaowei Decoction in the Treatment of MNNG-Induced Precancerous Lesions of Gastric Carcinoma Through Hedgehog Signaling Pathway
Study on the Mechanism of Sancao Tiaowei Decoction in the Treatment of MNNG-Induced Precancerous Lesions of Gastric Carcinoma Through Hedgehog Signaling Pathway. Yan Cai, et al. Front Oncol. 2022;12:841553. PMC9132047, F9

The mechanism of SCTWD in the treatment of PLGC through hedgehog signaling pathway.

Possible Homo sapiens genes, matched automatically to the figure's text: IHH, SHH, DHH, SMO, SUFU, EGFR, MTOR
